MTORC1 in Lipid and Nucleotide Metabolism
The Role of Mammalian Target of Rapamycin (mTOR) and Adenosine Monophosphate-Activated Protein Kinase (AMPK) Signaling in Skeletal Muscle Hypertrophy: A Literature Review With Implications for Health and Disease. Alexander Muacevic, et al. Cureus. 2025 Nov 3;17(11). PMC12675965, F2

Beyond protein synthesis, mTORC1 regulates lipid and nucleotide biosynthesis to support cell growth and proliferation. By activating SREBP1 and SREBP2, mTORC1 promotes fatty acid synthesis in the liver and cholesterol synthesis through LDL receptor upregulation. PPARγ further enhances lipid uptake and adipogenesis. In parallel, SREBP activation stimulates the pentose phosphate pathway, generating NADPH for lipid and nucleotide production. mTORC1 also facilitates nucleotide synthesis by activating ATF4 and MTHFD2 for purine biosynthesis and by upregulating CAD, a key enzyme complex for pyrimidine biosynthesis.Image credits: Figure created by the author using information from [1,6-8]

Candidate Homo sapiens genes, from OCR of the figure and alias matching: ATF4, MTHFD2, CAD
